Modified tricarboxylic acid (TCA) pathway in cyanobacteria
Modifying the Cyanobacterial Metabolism as a Key to Efficient Biopolymer Production in Photosynthetic Microorganisms. Maciej Ciebiada, et al. Int J Mol Sci. 2020 Oct;21(19):7204. PMC7582838, F2

Modified tricarboxylic acid (TCA) pathway in cyanobacteria. (a) Typical bacterial TCA cycle; (b) Bypass of the TCA with GABA shunt; (c) Pathway converting 2-oxoglutarate to succinic semialdehyde; (d) Bypass of the TCA with glyoxylate shunt. Abbreviations: aconitase (ACO), alanine aminotransferase (AlaAT), aspartate aminotransferase (AspAT), citrate synthase (CS), fumarase (FUM), GABA aminotransferase (GABA-T), glutamate decarboxylase (GAD), isocitrate lyase (ICL), isocitrate dehydrogenase (IDH), malate dehydrogenase (MDH), malic enzyme (ME), malate synthase (MS), oxaloacetate decarboxylase (OADC), 2-oxoglutarate decarboxylase (OGDC), 2-oxoglutarate dehydrogenase complex (OGDH), pyruvate dehydrogenase complex (PDC), phosphoenolpyruvate carboxylase (PEPC), pyruvate kinase (PK), succinyl CoA ligase (SCS), succinate dehydrogenase (SDH), succinic semialdehyde dehydrogenase (SSADH).

Text mining of the figure suggests these Homo sapiens genes: HLA-DRB1, PDC, PEPC
